Candidate Homo sapiens genes, from OCR of the figure and alias matching: CD46, ASGR1, CRIPTO3, IL1B, IL6, CXCL8

Caption: Neisseria gonorrhoeae (NG) infection. Briefly, NG infection starts with the host cell interaction, establishing contact through some host cell receptors (CD46 and CR3) and type IV pili communication. After cell adhesion, this bacterium starts its replication and invasion processes, via transcytosis. Concomitantly, NG releases some cellular fragments, such as peptidoglycans and lipo-oligosaccharides (LOS), which, in contact with some cell surface molecules, namely, asialoglycoprotein receptor (ASGP-R) and carcinoembryonic antigen-related cell adhesion molecule family (CEACAM), can activate some signaling pathways (such as NF-kB pathway), triggering processes such as pro-inflammatory cytokine and chemokine production (including IL-1, IL-6, IL-8). In addition, this pro-inflammatory gradient of molecules drives the immune cell recruitment to the local, mainly dendritic, cells, macrophages, and neutrophils. Although these immune cells’ role is to trigger pathogen destruction, mostly through phagocytosis by neutrophils, up to the infection clearance, NG can frequently survive, and the infection can persist. Figure created using BioRender.
Paper: Chlamydial and Gonococcal Genital Infections: A Narrative Review. Rafaela Rodrigues, et al. J Pers Med. 2023 Jul;13(7):1170. PMC10381338, F3
Pathway figure: Chlamydial and Gonococcal Genital Infections: A Narrative Review
